RHEA:37203: (9Z,12Z)-octadecadienoyl-CoA + sn-glycerol 3-phosphate = 1-(9Z,12Z)-octadecadienoyl-sn-glycero-3-phosphate + CoA

Left side:
- (9Z,12Z)-octadecadienoyl-CoA [linoleoyl-CoA(4−)]: CHEBI:57383; formula C39H62N7O17P3S, charge -4; SMILES CCCCC/C=C\C/C=C\CCCCCCCC(=O)SCCNC(=O)CCNC(=O)[C@H](O)C(C)(C)COP(=O)([O-])OP(=O)([O-])OC[C@H]1O[C@@H](n2cnc3c(N)ncnc32)[C@H](O)[C@@H]1OP(=O)([O-])[O-]
- sn-glycerol 3-phosphate [sn-glycerol 3-phosphate(2−)]: CHEBI:57597; formula C3H7O6P, charge -2; SMILES O=P([O-])([O-])OC[C@H](O)CO
Right side:
- 1-(9Z,12Z)-octadecadienoyl-sn-glycero-3-phosphate [1-linoleoyl-sn-glycero-3-phosphate(2−)]: CHEBI:74547; formula C21H37O7P, charge -2; SMILES CCCCC/C=C\C/C=C\CCCCCCCC(=O)OC[C@@H](O)COP(=O)([O-])[O-]
- CoA [coenzyme A(4−)]: CHEBI:57287; formula C21H32N7O16P3S, charge -4; SMILES CC(C)(COP(=O)([O-])OP(=O)([O-])OC[C@H]1O[C@@H](n2cnc3c(N)ncnc32)[C@H](O)[C@@H]1OP(=O)([O-])[O-])[C@@H](O)C(=O)NCCC(=O)NCCS
Reaction SMILES (left to right): CCCCC/C=C\C/C=C\CCCCCCCC(=O)SCCNC(=O)CCNC(=O)[C@H](O)C(C)(C)COP(=O)([O-])OP(=O)([O-])OC[C@H]1O[C@@H](N2C=NC3=C2N=CN=C3N)[C@H](O)[C@@H]1OP(=O)([O-])[O-].O=P([O-])([O-])OC[C@H](O)CO>>CCCCC/C=C\C/C=C\CCCCCCCC(=O)OC[C@@H](O)COP(=O)([O-])[O-].CC(C)(COP(=O)([O-])OP(=O)([O-])OC[C@H]1O[C@@H](N2C=NC3=C2N=CN=C3N)[C@H](O)[C@@H]1OP(=O)([O-])[O-])[C@@H](O)C(=O)NCCC(=O)NCCS
Status: approved, chemically balanced.
Gene Ontology function: GO:0004366 glycerol-3-phosphate O-acyltransferase activity
Specific form of: sn-glycerol 3-phosphate + an acyl-CoA = a 1-acyl-sn-glycero-3-phosphate + CoA (RHEA:15325)

Enzymes curated in Swiss-Prot (15 proteins, 9 organisms):
- Homo sapiens (Human): GPAT3, Glycerol-3-phosphate acyltransferase 3 (Q53EU6; physiological direction left-to-right; experimental; PMID:17170135); GPAT4, Glycerol-3-phosphate acyltransferase 4 (Q86UL3; physiological direction left-to-right; experimental; PMID:18238778); GPAM, Glycerol-3-phosphate acyltransferase 1, mitochondrial (Q9HCL2; physiological direction left-to-right; experimental; PMID:18238778, PMID:36522428)
- Bos taurus (Bovine): GPAT4, Glycerol-3-phosphate acyltransferase 4 (A3FPG8; physiological direction left-to-right; by similarity); GPAM, Glycerol-3-phosphate acyltransferase 1, mitochondrial (Q5GJ77; physiological direction left-to-right; by similarity)
- Danio rerio (Zebrafish) (Brachydanio rerio): gpat3, Glycerol-3-phosphate acyltransferase 3 (Q6DG38; physiological direction left-to-right; by similarity)
- Gallus gallus (Chicken): GPAT3, Glycerol-3-phosphate acyltransferase 3 (Q5ZLL8; physiological direction left-to-right; by similarity)
- Mus musculus (Mouse): Gpam, Glycerol-3-phosphate acyltransferase 1, mitochondrial (Q61586; physiological direction left-to-right; by similarity); Gpat3, Glycerol-3-phosphate acyltransferase 3 (Q8C0N2; physiological direction left-to-right; by similarity); Gpat4, Glycerol-3-phosphate acyltransferase 4 (Q8K2C8; physiological direction left-to-right; by similarity)
- Pongo abelii (Sumatran orangutan) (Pongo pygmaeus abelii): GPAT4, Glycerol-3-phosphate acyltransferase 4 (Q5R6J7; physiological direction left-to-right; by similarity)
- Rattus norvegicus (Rat): Gpam, Glycerol-3-phosphate acyltransferase 1, mitochondrial (P97564; physiological direction left-to-right; by similarity); Gpat3, Glycerol-3-phosphate acyltransferase 3 (Q4V8J4; physiological direction left-to-right; by similarity)
- Sus scrofa (Pig): GPAM, Glycerol-3-phosphate acyltransferase 1, mitochondrial (F1S5L4; physiological direction left-to-right; by similarity)
- Xenopus laevis (African clawed frog): gpat3, Glycerol-3-phosphate acyltransferase 3 (Q68F37; physiological direction left-to-right; by similarity)

Literature: PMID:17170135, PMID:18238778
